# dibenzofuran dioxygenase subunit alpha
KEGG ortholog K22715
Symbol: dxnA1
EC: 1.14.12.-

Reactions catalysed
* Dibenzofuran + Oxygen + NADH + H+ <=> 2,2',3-Trihydroxybiphenyl + NAD+ (R05434)
* Dibenzo-p-dioxin + Oxygen + NADH + H+ <=> 2,2',3-Trihydroxydiphenylether + NAD+ (R05439)

Pathways
* Dioxin degradation (map00621)
* Metabolic pathways (map01100)
* Microbial metabolism in diverse environments (map01120)
* Degradation of aromatic compounds (map01220)

Cross-references
* COG: COG4638
* GO: 0018610

References
* Armengaud J et al. A functional 4-hydroxysalicylate/hydroxyquinol degradative pathway gene cluster is linked to the initial dibenzo-p-dioxin pathway genes in Sphingomonas sp. strain RW1. J Bacteriol 181:3452-61 (1999) doi:10.1128/JB.181.11.3452-3461.1999
